SWR1 chromatin remodelling complex
Organism: Drosophila melanogaster
Complex Portal accession: CPX-2423
Also called: DOM-B complex; DOM-B.C complex

ATP-dependent chromatin-remodeling complex. SWR1 replaces the canonical H2A/H2B dimer at nucleosomes flanking histone-depleted regions, such as promoters, with a variant histone H2A.V/H2B dimer.

Gene Ontology: Swr1 complex (GO:0000812); ATP-dependent chromatin remodeler activity (GO:0140658); chromatin remodeling (GO:0006338); nucleus (GO:0005634)

Components:
Arp6 (Actin-related protein 6, UniProt P45890)
MrgBP (MRG/MORF4L-binding protein, UniProt Q7K003)
Bap55 (UniProt Q7K012)
DMAP1 (DNA methyltransferase 1-associated protein 1, UniProt Q7K3D8)
dom (Chromatin remodeling protein domino, UniProt Q9NDJ2-2)
rept (RuvB-like helicase 2, UniProt Q9V3K3)
Hcf (Host cell factor, UniProt Q9V4C8)
Brd8 (Bromodomain-containing protein 8, UniProt Q9VAM5)
pont (RuvB-like helicase 1, UniProt Q9VH07)
YL-1 (Vacuolar protein sorting-associated protein 72 homolog, UniProt Q9VKM6)
Gas41 (UniProt Q9VM63)
MRG15 (NuA4 complex subunit EAF3 homolog, UniProt Q9Y0I1)

EC: 3.6.4.12
Rhea reactions: RHEA:13065
Evidence: biological system reconstruction evidence based on inference from background scientific knowledge used in manual assertion (ECO:0005547)
References: PMID 36166470, PMID 15528408, PMID 32432549